NPAS4 (Homo sapiens): relations recorded in Comparative Toxicogenomics Database
This database curates links between chemicals and genes. Its gene-to-gene pairs are inferred by rule, often only because both genes are linked to the same chemical, so the cited papers may not show a direct effect.

NPAS4 has its expression controlled by NOG [PMID 27188386].
NPAS4 is affected by 5-aza-2'-deoxycytidine [PMID 21856257]; aflatoxin B1 [PMID 27153756]; benzo[a]pyrene [PMID 27901495]; bis(2-ethylhexyl) phthalate [PMID 31163220]; dieldrin [PMID 31068361]; dorsomorphin [PMID 27188386]; entinostat [PMID 26272509, 27188386]; methylmercury chloride [PMID 28001369]; niclosamide [PMID 36318118]; phenylmercury acetate [PMID 27188386]; triclosan [PMID 30510588]; valproic acid [PMID 28001369, 29427782].